One subsystem of iMM904, a genome-scale metabolic model of Saccharomyces cerevisiae S288C: 19 reactions and 10 genes.

reaction | equation | compartment | EC | gene rule | PMID
2 aceto 2 hydroxybutanoate synthase  mitochondrial | 2-Oxobutanoate + H+ + Pyruvate → (S)-2-Aceto-2-hydroxybutanoate + CO2 | mitochondria | 2.2.1.6 | ILV6 [YCL009C] and ILV2 [YMR108W] | -
Ketol acid reductoisomerase  2 Aceto 2 hydroxybutanoate   mitochondrial | (S)-2-Aceto-2-hydroxybutanoate + H+ + NADPH → (R)-2,3-Dihydroxy-3-methylpentanoate + NADP+ | mitochondria | 1.1.1.86 | ILV5 [YLR355C] | -
Dihydroxy acid dehydratase  2 3 dihydroxy 3 methylpentanoate   mitochondrial | (R)-2,3-Dihydroxy-3-methylpentanoate → (S)-3-Methyl-2-oxopentanoate + H2O | mitochondria | 4.2.1.9 | ILV3 [YJR016C] | -
Isoleucine transaminase  mitochondrial | 2-Oxoglutarate + L-Isoleucine ⇌ (S)-3-Methyl-2-oxopentanoate + L-Glutamate | mitochondria | 2.6.1.42 | BAT1 [YHR208W] | -
Leucine transaminase  mitochondrial | 2-Oxoglutarate + L-Leucine ⇌ 4-Methyl-2-oxopentanoate + L-Glutamate | mitochondria | 2.6.1.42, 2.6.1.6, 2.6.1.67 | BAT1 [YHR208W] | -
Acetolactate synthase  mitochondrial | H+ + 2 Pyruvate → (S)-2-Acetolactate + CO2 | mitochondria | 2.2.1.6 | ILV6 [YCL009C] and ILV2 [YMR108W] | -
Acetohydroxy acid isomeroreductase  mitochondrial | (S)-2-Acetolactate + H+ + NADPH → (R)-2,3-Dihydroxy-3-methylbutanoate + NADP+ | mitochondria | 1.1.1.86, 1.1.1.383 | ILV5 [YLR355C] | -
Dihydroxy acid dehydratase  2 3 dihydroxy 3 methylbutanoate   mitochondrial | (R)-2,3-Dihydroxy-3-methylbutanoate → 3-Methyl-2-oxobutanoate + H2O | mitochondria | 4.2.1.9 | ILV3 [YJR016C] | -
2 isopropylmalate synthase  mitochondrial | 3-Methyl-2-oxobutanoate + Acetyl-CoA + H2O → 3-Carboxy-3-hydroxy-4-methylpentanoate + CoA + H+ | mitochondria | 2.3.3.13 | LEU4 [YNL104C] | -
3-isopropylmalate dehydrogenase | 3-Carboxy-2-hydroxy-4-methylpentanoate + NAD+ → 3-Carboxy-4-methyl-2-oxopentanoate + H+ + NADH | cytosol | 1.1.1.85 | LEU2 [YCL018W] | -
2-Oxo-4-methyl-3-carboxypentanoate decarboxylation | 3-Carboxy-4-methyl-2-oxopentanoate + H+ → 4-Methyl-2-oxopentanoate + CO2 | cytosol | 1.1.1.85 | BAT2 [YJR148W] | -
Leucine transaminase | 2-Oxoglutarate + L-Leucine ⇌ 4-Methyl-2-oxopentanoate + L-Glutamate | cytosol | 2.6.1.42, 2.6.1.6, 2.6.1.67 | BAT2 [YJR148W] | -
Isoleucine transaminase | 2-Oxoglutarate + L-Isoleucine ⇌ (S)-3-Methyl-2-oxopentanoate + L-Glutamate | cytosol | 2.6.1.42 | BAT2 [YJR148W] | -
Valine transaminase | 2-Oxoglutarate + L-Valine ⇌ 3-Methyl-2-oxobutanoate + L-Glutamate | cytosol | 2.6.1.42, 2.6.1.6 | BAT2 [YJR148W] | -
2-isopropylmalate synthase | 3-Methyl-2-oxobutanoate + Acetyl-CoA + H2O → 3-Carboxy-3-hydroxy-4-methylpentanoate + CoA + H+ | cytosol | 2.3.3.13 | LEU9 [YOR108W] or LEU4 [YNL104C] | -
2-isopropylmalate hydratase | 2-Isopropylmaleate + H2O ⇌ 3-Carboxy-3-hydroxy-4-methylpentanoate | cytosol | 4.2.1.33 | LEU1 [YGL009C] | -
3-isopropylmalate dehydratase | 3-Carboxy-2-hydroxy-4-methylpentanoate ⇌ 2-Isopropylmaleate + H2O | cytosol | 4.2.1.33 | LEU1 [YGL009C] | -
2 oxo 4 methyl 3 carboxypentanoate decarboxylation | 3-Carboxy-4-methyl-2-oxopentanoate + H+ → 4-Methyl-2-oxopentanoate + CO2 | mitochondria | 1.1.1.85 | BAT1 [YHR208W] | -
Valine transaminase  mitochondiral | 2-Oxoglutarate + L-Valine → 3-Methyl-2-oxobutanoate + L-Glutamate | mitochondria | 2.6.1.42, 2.6.1.6 | BAT1 [YHR208W] | -

Genes: ILV6, ILV2, ILV3, LEU2, LEU1, LEU9, LEU4, ILV5, BAT2, BAT1

Subsystem: Valine, Leucine, and Isoleucine Metabolism